L-serine degradation

Source: MetaCyc pathway diagram

Processes:
1. ser => H2O + 2-aminoprop-2-enoate
2. 2-aminoprop-2-enoate => 2-iminopropanoate
3. H2O + 2-iminopropanoate => ammonium + pyruvate
   catalysed by: RidA

Identifier: SERDEG-PWY
